# acetyl-CoA:citramalate CoA-transferase
KEGG reaction R03153

[Equation]
Acetyl-CoA + (S)-2-Methylmalate <=> Acetate + (3S)-Citramalyl-CoA

[Compounds]
  Acetyl-CoA (C00024, C23H38N7O17P3S)
  Acetate (C00033, C2H4O2)
  (3S)-Citramalyl-CoA (C01011, C26H42N7O20P3S)
  (S)-2-Methylmalate (C02614, C5H8O5)

[Substrate-product pairs]
  Acetyl-CoA / Acetate (RC00012)
  (3S)-Citramalyl-CoA / (S)-2-Methylmalate (RC00014)

[Pathways]
  C5-Branched dibasic acid metabolism (map00660)
  Metabolic pathways (map01100)

[Enzymes]
  citramalate CoA-transferase (EC 2.8.3.11)

[Comment]
  the first step of two-step reaction (see R00325, R03153+R00237, ec 4.1.3.22)
